Pathway figure: Signaling pathways regulated by BAMBI
Paper: BMP and activin receptor membrane bound inhibitor: BAMBI has multiple roles in gene expression and diseases (Review). Xiaochang Chen, et al. Exp Ther Med. 2024 Jan;27(1). PMC10728939, F3
Text mining of the figure suggests these Homo sapiens genes: CD14, TGFBR1, LRP5, LRP6, TLR4, BAMBI, MYD88, TRAF6, SMAD2, SMAD3, APC, SMAD7, SMAD4, ICAM1, VCAM1, TCF4

Caption: Signaling pathways regulated by BAMBI. BAMBI binds and affects three receptors on the cell membrane and activates downstream signaling pathways: i) LPS binds to the membrane receptor, CD14, to activate TLR4 signaling, and also downregulates BAMBI through MyD88-NF-κB-induced signaling, which in turn enhances TGFβ signaling; ii) BAMBI inhibits TGFβ signaling transduction, and this inhibition is mainly associated with the SMAD family; iii) BAMBI activates the Wnt pathway by increasing GSK3β phosphorylation and upregulating levels of unphosphorylated β-catenin and downstream cyclin D1. LPS, lipopolysaccharide; CD14, cluster of differentiation 14; TLR4, toll-like receptor 4; IRAK, interleukin 1 receptor associated kinase 1; MyD88, myeloid differentiation primary response 88; IκB, inhibitor of nuclear factor κ B kinase subunit β; NFκB, nuclear factor-kB; MCP1, C-C motif chemokine ligand 2; TNFα, tumor necrosis factor α; ICAM-1, intercellular adhesion molecule 1; VCAM-1, vascular cell adhesion molecule 1; BAMBI, BMP and activin membrane-bound inhibitor; TGFβ, transforming growth factor β1; TGFβRI, TGFβ receptor 1; Smad2, SMAD family member 2; CKI, choline kinase α; LRP5, LDL receptor-related protein 5; GSK-3β, glycogen synthase kinase 3 β; APC, APC regulator of WNT signaling pathway; TCF4, transcription factor 4; CDKs, cyclin-dependent kinases; ECM, extracellular matrix
